Organism: Mus musculus
Assembly: heterotetramer

Components:
- Mad1l1 (Mitotic spindle assembly checkpoint protein MAD1, UniProt Q9WTX8), 2 copies
- Mad2l1 (Mitotic spindle assembly checkpoint protein MAD2A, UniProt Q9Z1B5), 2 copies

Evidence: biological system reconstruction evidence based on orthology evidence used in manual assertion (ECO:0005544)

Complex: Mitotic spindle assembly checkpoint Mad1-Mad2 complex
Complex Portal accession: CPX-87

Acts at the spindle checkpoint, in a surveillance mechanism that mediates a delay in the onset of anaphase, until all chromosomes are properly attached to the mitotic or meiotic spindle. Inhibits Cdc20, the mitotic co-activator of the anaphase-promoting complex/cyclosome (APC/C), an E3 ubiquitin ligase. Mad2 adopts two distinct conformations; when unbound, it adopts an open conformation (O-Mad2) but upon binding to Mad1, the Mad2 C-terminal tail crosses the entire surface of the beta-sheet and locks Mad1. Upon mitotic entry, the Mad1-C-Mad2 core complex is recruited to kinetochores. Because Mad2 can dimerise, O-Mad2 from the cytosol can then be recruited to kinetochore-bound Mad1-C-Mad2. C-Mad2 within the Mad1-C-Mad2 core complex acts as a prion-like template, catalysing the conversion of additional O-Mad2 proteins to the closed conformation and in doing so binding Cdc20.

Properties: Complex is asymetric. The Mad1 chains interact via the N-terminal coiled-coil involving the N-terminal helix. Mad1 residues 527-539 are involved in a number of additional interactions with Mad2.

Gene Ontology: positive regulation of mitotic cell cycle spindle assembly checkpoint (GO:0090267); mitotic spindle assembly checkpoint MAD1-MAD2 complex (GO:1990728); kinetochore binding (GO:0043515)